Left side:
- beta-D-glucosyl-(1<->1')-N-(15Z-tetracosenoyl)-sphing-4-enine [β-D-glucosyl-N-[(15Z)-tetracosenoyl]sphingosine]: CHEBI:76302; formula C48H91NO8, charge 0; SMILES CCCCCCCC/C=C\CCCCCCCCCCCCCC(=O)N[C@@H](CO[C@@H]1O[C@H](CO)[C@@H](O)[C@H](O)[C@H]1O)[C@H](O)/C=C/CCCCCCCCCCCCC
- cholesterol: CHEBI:16113; formula C27H46O, charge 0; SMILES CC(C)CCC[C@@H](C)[C@H]1CC[C@H]2[C@@H]3CC=C4C[C@@H](O)CC[C@]4(C)[C@H]3CC[C@]12C
Right side:
- N-(15Z-tetracosenoyl)-sphing-4-enine [N-(15Z)-tetracosenoylsphingosine]: CHEBI:74450; formula C42H81NO3, charge 0; SMILES CCCCCCCC/C=C\CCCCCCCCCCCCCC(=O)N[C@@H](CO)[C@H](O)/C=C/CCCCCCCCCCCCC
- cholesteryl 3-beta-D-glucoside [cholesteryl β-D-glucoside]: CHEBI:17495; formula C33H56O6, charge 0; SMILES CC(C)CCC[C@@H](C)[C@H]1CC[C@H]2[C@@H]3CC=C4C[C@@H](O[C@@H]5O[C@H](CO)[C@@H](O)[C@H](O)[C@H]5O)CC[C@]4(C)[C@H]3CC[C@]12C
Reaction SMILES (left to right): CCCCCCCC/C=C\CCCCCCCCCCCCCC(=O)N[C@@H](CO[C@@H]1O[C@H](CO)[C@@H](O)[C@H](O)[C@H]1O)[C@H](O)/C=C/CCCCCCCCCCCCC.[H][C@@]12C/C=C3/C[C@@H](O)CC[C@]3(C)[C@@]1([H])CC[C@@]1(C)[C@@]2([H])CC[C@]1([H])[C@H](C)CCCC(C)C>>CCCCCCCC/C=C\CCCCCCCCCCCCCC(=O)N[C@@H](CO)[C@H](O)/C=C/CCCCCCCCCCCCC.[H][C@@]12CC=C3C[C@@H](O[C@@H]4O[C@H](CO)[C@@H](O)[C@H](O)[C@H]4O)CC[C@]3(C)[C@@]1([H])CC[C@@]1(C)[C@@]2([H])CC[C@]1([H])[C@H](C)CCCC(C)C
Status: approved, chemically balanced.

Enzymes curated in Swiss-Prot (6 proteins, 6 organisms):
- Homo sapiens (Human): GBA1, Lysosomal acid glucosylceramidase (P04062; physiological direction left-to-right and right-to-left; experimental; PMID:24211208)
- Bos taurus (Bovine): GBA1, Lysosomal acid glucosylceramidase (Q2KHZ8; physiological direction left-to-right and right-to-left; by similarity)
- Mus musculus (Mouse): Gba1, Lysosomal acid glucosylceramidase (P17439; physiological direction left-to-right and right-to-left; by similarity)
- Pan troglodytes (Chimpanzee): GBA1, Lysosomal acid glucosylceramidase (Q9BDT0; physiological direction left-to-right and right-to-left; by similarity)
- Pongo abelii (Sumatran orangutan) (Pongo pygmaeus abelii): GBA1, Lysosomal acid glucosylceramidase (Q5R8E3; physiological direction left-to-right and right-to-left; by similarity)
- Sus scrofa (Pig): GBA1, Lysosomal acid glucosylceramidase (Q70KH2; physiological direction left-to-right and right-to-left; by similarity)

Literature: PMID:24211208

These participants make up RHEA:70315: beta-D-glucosyl-(1<->1')-N-(15Z-tetracosenoyl)-sphing-4-enine + cholesterol = N-(15Z-tetracosenoyl)-sphing-4-enine + cholesteryl 3-beta-D-glucoside
Specific form of: a beta-D-glucosyl-(1<->1')-N-acylsphing-4-enine + cholesterol = cholesteryl 3-beta-D-glucoside + an N-acylsphing-4-enine (RHEA:58264)
